novobiocin biosynthesis (MetaCyc pathway; reactions matched in BKMS-react)

- 8-demethylnovobiocic acid C8-methyltransferase (EC 2.1.1.284): S-adenosyl-L-methionine + 8-demethylnovobiocic acid = S-adenosyl-L-homocysteine + novobiocic acid
   note: natural substrates
   ids: MetaCyc RXN-14543; BRENDA BR50630
- demethyldecarbamoylnovobiocin O-methyltransferase (EC 2.1.1.285): S-adenosyl-L-methionine + demethyldecarbamoylnovobiocin = S-adenosyl-L-homocysteine + decarbamoylnovobiocin
   note: natural substrates
   ids: KEGG R06771; MetaCyc RXN-14545; BRENDA BR50631
- decarbamoylnovobiocin carbamoyltransferase (EC 2.1.3.12): carbamoyl phosphate + decarbamoylnovobiocin = phosphate + novobiocin
   note: natural substrates
   ids: KEGG R06772; MetaCyc RXN-14546; BRENDA BR50638
- L-demethylnoviosyl transferase (EC 2.4.1.302): dTDP-4-O-demethyl-beta-L-noviose + novobiocic acid = dTDP + demethyldecarbamoyl novobiocin
   note: natural substrates
   ids: KEGG R06770; MetaCyc RXN-14544; SABIO-RK 6531; BRENDA BR50651,BS421963
- 8-demethylnovobiocic acid synthase (EC 6.3.1.15): ATP + 3-dimethylallyl-4-hydroxybenzoate + 3-amino-4,7-dihydroxycoumarin = AMP + diphosphate + 8-demethylnovobiocic acid
   note: natural substrates
   ids: MetaCyc RXN-14547; BRENDA BR50729
Gene names in square brackets are Swiss-Prot proteins with that EC number.